Pathway figure: Proposed schematic diagram of the PNS protection on BBB endothelial cells
Paper: Panax notoginseng Saponins Protect Cerebral Microvascular Endothelial Cells against Oxygen-Glucose Deprivation/Reperfusion-Induced Barrier Dysfunction via Activation of PI3K/Akt/Nrf2 Antioxidant Signaling Pathway. Shaonan Hu, et al. Molecules. 2018 Nov;23(11):2781. PMC6278530, Figure 9
Candidate Homo sapiens genes, from OCR of the figure and alias matching: MAF, AKT3, PIK3CG, AKT2, HMOX1, PIK3R6, PIK3CB, PIK3CD, AKT1, PIK3CA, PIK3R5, PIK3R4, PIK3R3

Caption: A proposed schematic diagram of the PNS protection on BBB endothelial cells. OGD/R induces intracellular ROS accumulation and causes oxidative stress, which leads to endothelial cell injury and BBB disruption. PNS stimulated PI3K/Akt signaling, which causes Nrf2 nuclear translocation and activation, and further enhance the downstream HO-1 expression. Finally, HO-1 prevents endothelial cells from oxidative stress-induced cell injury and BBB disruption.
